Reaction: Pail hs 16 0 20 4 + ATP = Pail4p hs 16 0 20 4 + ADP
Not balanced or not checked.
Compounds:
- Pail hs 16 0 20 4 (MNXM147536; biggM:pail_hs_16_0_20_4)
- ATP (MNXM3; chebi:30616), C10H12N5O13P3, charge -4, SMILES NC1=NC=NC2=C1N=CN2[C@@H]1O[C@H](COP(=O)([O-])OP(=O)([O-])OP(=O)([O-])[O-])[C@@H](O)[C@H]1O
- Pail4p hs 16 0 20 4 (MNXM147569; biggM:pail4p_hs_16_0_20_4)
- ADP (MNXM40333; chebi:456216), C10H12N5O10P2, charge -3, SMILES NC1=NC=NC2=C1N=CN2[C@@H]1O[C@H](COP(=O)([O-])OP(=O)([O-])[O-])[C@@H](O)[C@H]1O

The same reaction in each source database:
- BiGG: ADP C10H12N5O10P2 + H+ + Pail4p hs 16 0 20 4[c] = ATP C10H12N5O13P3 + Pail hs 16 0 20 4[c]

Names: PIK4 16 0 20 4

Source identifiers: BiGG PIK4_16_0_20_4
MetaNetX MNXR102830
